Protein: SPIN1 (spindlin 1)
Species: Homo sapiens
Database: PhosphoSitePlus regulatory sites
Protein type: DNA-binding; Nucleolus
UniProt: Q9Y657

Modified sites with a known effect (3):
- S109 phosphorylation: LNKDERVsALEVLPD | function: molecular association, regulation | process: carcinogenesis, induced; cell growth, induced; transcription, induced; signaling pathway regulation | protein binding: TCF4 (induced) | note: induces WNT/TCF signaling | PMID 22258766
- T120 phosphorylation: VLPDRVAtSRISDAH | function: protein stabilization; protein conformation | process: cell cycle regulation | PMID 17082182
- S124 phosphorylation: RVATSRIsDAHLADT | function: molecular association, regulation | process: carcinogenesis, induced; cell growth, induced; transcription, induced; signaling pathway regulation | protein binding: TCF4 (induced) | note: induces WNT/TCF signaling | PMID 22258766
